nrarpa (ZFIN:ZDB-GENE-030515-6)
Organism: Danio rerio
Type: Gene Ontology causal activity model

Annotated activities:
- nrarpa acts causally upstream of or within pigment cell differentiation [mutant phenotype: PMID 16228014]
- nrarpa acts causally upstream of or within blood vessel endothelial cell proliferation involved in sprouting angiogenesis [mutant phenotype: PMID 19154719]
- nrarpa acts causally upstream of or within sprouting angiogenesis [genetic interaction: PMID 19154719]
- nrarpa acts causally upstream of or within neural crest cell migration [mutant phenotype: PMID 16228014]